One subsystem of iYali, a genome-scale metabolic model of Yarrowia lipolytica: 9 reactions and 8 genes.

- D-ribulose 5-phosphate -> 2-hydroxy-3-oxobutyl phosphate + formate + H+ in the cytoplasm. 3,4-dihydroxy-2-butanone-4-phosphate synthase (EC 4.1.99.12), encoded by YALI0B08965g. PMID 12595523. KEGG R07281. Reaction included due to orthology and bidirectional BLAST with S. cerevisiae gene, added by getModelFromHomology
- 2-hydroxy-3-oxobutyl phosphate + 5-amino-6-(D-ribitylamino)uracil -> 6,7-dimethyl-8-(1-D-ribityl)lumazine + 2 H2O + phosphate in the cytoplasm. riboflavin synthase (EC 2.5.1.78), encoded by YALI0A12045g. KEGG R04457. Reaction included due to orthology with S. cerevisiae gene, added by getModelFromHomology
- 2 6,7-dimethyl-8-(1-D-ribityl)lumazine -> 5-amino-6-(D-ribitylamino)uracil + riboflavin in the cytoplasm. riboflavin synthase (EC 2.5.1.9), encoded by YALI0C01111g. KEGG R00066. Reaction included due to orthology and bidirectional BLAST with S. cerevisiae gene, added by getModelFromHomology
- ATP + riboflavin -> ADP + FMN + H+ in the cytoplasm. riboflavin kinase (EC 2.7.1.26), encoded by YALI0B01826g. KEGG R00549. Reaction included due to orthology with S. cerevisiae gene, added by getModelFromHomology
- ATP + FMN + H+ -> diphosphate + FAD in the cytoplasm. FMN adenylyltransferase (EC 2.7.7.2), encoded by YALI0D25564g. KEGG R00161. Reaction included due to orthology with S. cerevisiae gene, added by getModelFromHomology
- GTP + 3 H2O -> 2,5-diamino-4-hydroxy-6-(5-phosphoribosylamino)pyrimidine + diphosphate + formate + 2 H+ in the cytoplasm. GTP cyclohydrolase II (EC 3.5.4.25), encoded by YALI0E02288g. KEGG R00425. Reaction included due to orthology and bidirectional BLAST with S. cerevisiae gene, added by getModelFromHomology
- 2,5-diamino-4-hydroxy-6-(5-phosphoribosylamino)pyrimidine + H+ + NADPH -> 2,5-diamino-6-(5-phosphono)ribitylamino-4(3H)-pyrimidinone + NADP(+) in the cytoplasm. 2,5-diamino-6-ribosylamino-4(3H)-pyrimidinone 5'-phosphate reductase (NADPH) (EC 1.1.1.302), encoded by YALI0D06501g. PMID 9068650. KEGG R09376. Reaction included due to orthology and bidirectional BLAST with S. cerevisiae gene, added by getModelFromHomology
- 2,5-diamino-6-(5-phosphono)ribitylamino-4(3H)-pyrimidinone + H+ + H2O -> 5-amino-6-(5-phosphoribitylamino)uracil + ammonium in the cytoplasm. 2,5-diamino-6-ribitylamino-4(3H)-pyrimidinone 5'-phosphate deaminase (EC 3.5.4.26, 5.4.99.28), encoded by YALI0F12199g. PMID 9068650. Reaction included due to orthology and bidirectional BLAST with S. cerevisiae gene, added by getModelFromHomology
- ATP + riboflavin -> ADP + FMN + H+ in the mitochondrion. riboflavin kinase (EC 2.7.1.26), encoded by YALI0B01826g. KEGG R00549. Reaction included due to orthology with S. cerevisiae gene, added by getModelFromHomology

Genes: YALI0F12199g, YALI0D06501g, YALI0B08965g, YALI0D25564g, YALI0E02288g, YALI0B01826g, YALI0A12045g, YALI0C01111g

Subsystem: Riboflavin metabolism